One subsystem of Published model iRS605_fixed, a genome-scale metabolic model of an organism that the file does not name: 5 reactions.
The model file names no subsystems; reactions are grouped by the subsystem or pathway that their identifiers have in BiGG, VMH, KEGG or MetaCyc, so a group may be only a fragment of its pathway.

1. adenosylhomocysteine nucleosidase, EC 3.2.2.9
   S-Adenosyl-L-homocysteine + H2O -> Adenine + S-Ribosyl-L-homocysteine  (cytosol)

2. methionine adenosyltransferase, EC 2.5.1.6
   ATP + H2O + L-Methionine -> S-Adenosyl-L-methionine + Phosphate + Diphosphate  (cytosol)

3. cystathionine g-lyase, EC 4.4.1.1
   L-Cystathionine + H2O -> 2-Oxobutanoate + L-Cysteine + Ammonium  (cytosol)

4. cystathionine b-lyase, EC 4.4.1.8
   L-Cystathionine + H2O -> L-Homocysteine + Ammonium + Pyruvate  (cytosol)

5. cystathionine b-synthase, EC 4.2.1.22
   L-Homocysteine + L-Serine -> L-Cystathionine + H2O  (cytosol)

Subsystem: Methionine Metabolism